Pathway figure: Proposed model for interplay between Smad1 and Smad3 in DN
Paper: Novel Interplay Between Smad1 and Smad3 Phosphorylation via AGE Regulates the Progression of Diabetic Nephropathy. Hiroyuki Ono, et al. Sci Rep. 2018;8:10548. PMC6043613, F9
Candidate Homo sapiens genes, from OCR of the figure and alias matching: COL4A5, SMAD3, COL4A1, COL4A6, COL1A1, COL1A2, COL4A4, AGER, SMAD1, TGFB1, COL4A2, COL4A3, PDGFB

Caption: Proposed model for interplay between Smad1 and Smad3 in DN. In diabetes, phosphorylation of Smad1 at the SSVS motif in the C-terminal domain (pSmad1C) activated by AGE-RAGE axis induces excessive synthesis of ECM proteins (Col1, Col3, and Col4), leading to the development of glomerulosclerosis. In addition, TGF-β1 signaling pathway is also activated by AGE-RAGE axis and phosphorylates Smad3 (pSmad3C), which inhibits the phosphorylation of the Smad1 linker domain (pSmad1L). pSmad1L inhibits expression of Col1, Col3, and Col4, and thereby attenuates progression of glomerulosclerosis. Probucol may be involved in the activation of pSmad1L. Moreover, a recent report suggested that probucol ameliorates diabetes-induced glomerulosclerosis by inhibiting p66Shc expression, but the relationship between p66Shc and Smad1 is unknown. MH1 and MH2 stand for the N-terminal and C-terminal domains separated by a linker domain of Smad1, respectively.
